Possible Homo sapiens genes, matched automatically to the figure's text: ATG13, ATG12, ATG5, ATG7, ATG10, ATG3, STK4, STK3
Possible Mus musculus genes, matched automatically to the figure's text: Atg13, Atg12, Atg5, Atg7, Atg10, Atg3, ap, Stk4, Stk3

Caption: Overview of the autophagy pathway from initiation to degradation. Black dashed arrows represent previously known regulatory mechanisms. Red arrows indicate findings from this study (red-boxed region): E2 signaling promotes STK4-mediated phosphorylation of LC3B at Thr50, which is specifically required for autophagosome-lysosome fusion and autolysosome formation (late-stage autophagic maturation) but not for autophagosome formation (early-stage autophagy). This study reveals a novel regulatory axis linking estrogen receptor signaling with Hippo pathway kinases to control late-stage autophagic maturation in endometrial epithelial cells. LC3B-T50, LC3B at threonine 50
Paper: Estrogen Regulates Microtubule-Associated Protein 1 Light Chain 3 in Mouse Uterine Endometrial Epithelium. Sohyeon Moon, et al. Dev Reprod. 2026 Mar;30(1). PMC13077504, F6
Pathway figure: Estrogen Regulates Endometrial Autophagy through Hippo Pathway Kinase STK4-Mediated LC3B Phosphorylation
